VIT: pathway-derived functional interactions
Reactome functional interaction network. Organism: Homo sapiens.

- VIT is acted on by [expression control] EP300, TCF12.